Relations of Homo sapiens BECN1 in PhosphoSitePlus, through Pathway Commons

BECN1 has its phosphorylation controlled by AKT1 [PMID 23112296, 26994142, 34077419, 36271983]; ATM [PMID 18691976, 21983960, 31260798, 36719945]; CAMK2A [PMID 19369195, 20736484, 23878393, 24685158, 25693418, 26118643 and 12 more]; CHEK2 [PMID 19369195, 20736484, 23878393, 24685158, 25693418, 26834238 and 11 more]; CSNK1G2 [PMID 26008601]; DAPK1 [PMID 19180116, 19395874, 26994142]; DAPK3 [PMID 20736484, 23878393, 25693418, 26994142, 29079782, 30057310 and 5 more]; EGFR [PMID 24034250, 27994061, 29610308]; JAK2 [PMID 34131122]; MAPKAPK2 [PMID 20736484, 23878393, 25693418, 26994142, 29079782, 30057310 and 5 more]; MAPKAPK3 [PMID 20736484, 23878393, 25693418, 26994142, 29079782, 30057310 and 5 more]; PGK1 [PMID 19369195, 23186163, 23312004, 26118643, 28238651, 29313410 and 1 more]; PRKAA1 [PMID 19369195, 20736484, 23685627, 23878393, 24685158, 25693418 and 14 more]; PTK2 [PMID 24034250, 27994061, 29610308]; STK4 [PMID 24141421]; STYK1 [PMID 19369195, 20736484, 23878393, 24685158, 25693418, 26834238 and 11 more]; ULK1 [PMID 19369195, 23186163, 23312004, 23685627, 24685158, 26118643 and 11 more]; ULK2 [PMID 19369195, 23186163, 23312004, 26118643, 28238651, 29313410 and 1 more].